A drug

Properties:
  Formula: C18H18ClNS. C6H8O7
  Exact mass: 507.1119
  Mol weight: 507.98

Efficacy:
  Antipsychotic, Neuroleptic, Dopamine receptor antagonist

Targets:
  DRD1
  DRD2

Pathways of the targets:
  Neuroactive ligand-receptor interaction (hsa04080)
  Dopaminergic synapse (hsa04728)

Interactions:
  Drug interaction

Class:
  Neuropsychiatric agent
  DG01478  Dopamine antagonist

The drug described above: Chlorprothixene citrate
KEGG drug D07687
Also called: Truxal (TN)

Classification:
  Anatomical Therapeutic Chemical (ATC) classification > N NERVOUS SYSTEM > N05 PSYCHOLEPTICS > N05A ANTIPSYCHOTICS > N05AF Thioxanthene derivatives > N05AF03 Chlorprothixene
  Drug groups > Neuropsychiatric agent > DG01478  Dopamine antagonist > DG00894  Chlorprothixene
  Target-based classification of drugs > G Protein-coupled receptors > Rhodopsin family > Dopamine > DRD1
  Target-based classification of drugs > G Protein-coupled receptors > Rhodopsin family > Dopamine > DRD2

Comment:
  Thioxanthene derivative
  ATC code: N05AF03
  Chemical structure group: DG00894

Cross-references:
  CAS: 861959-57-1
  PubChem: 51091988
  LigandBox: D07687
